Reaction: ATP + L-Lysine + UDP-N-acetylmuramoyl-L-alanyl-D-glutamate <-> ADP + Phosphate + UDP-N-acetylmuramoyl-L-alanyl-D-glutamyl-L-lysine (SABIO-RK)
Pathways: Metabolic pathways; Peptidoglycan biosynthesis
KEGG Reaction: R02786